Organism: Plasmodium falciparum 3D7
Source: Malaria Parasite Metabolic Pathways (MPMP)

Roles in the map and the genes that fill them:
- EXP2: PF3D7_1471100 (exported protein 2)
- EXP3: PF3D7_1024800 (exported protein 3)
- GRP94: PF3D7_1222300 (endoplasmin, putative)
- HSP101: PF3D7_1116800 (heat shock protein 101 chaperone protein ClpB2)
- KAHRP: PF3D7_0202000 (knob-associated histidine-rich protein)
- KAHsp40: PF3D7_0201800 (knob associated heat shock protein 40)
- MAHRP1: PF3D7_1370300 (membrane associated histidine-rich protein)
- MAHRP2: PF3D7_1353200 (membrane associated histidine-rich protein 2)
- P113: PF3D7_1420700 (surface protein P113)
- PDI-11 (EC 5.3.4.1): PF3D7_1134100 (protein disulfide isomerase, putative)
- Pfj2: PF3D7_1108700 (heat shock protein 40, type ii)
- PHISTc: PF3D7_0801000 (Plasmodium exported protein PHISTc)
- PiESP2: PF3D7_0501200 (parasite-infected erythrocyte surface protein)
- PTEX150: PF3D7_1436300 (translocon component PTEX150)
- PTEX88: PF3D7_1105600 (translocon component PTEX88)
- PTP1: PF3D7_0202200 (EMP1-trafficking protein)
- PTP5: PF3D7_1002100 (EMP1-trafficking protein)
- PV1: PF3D7_1129100 (parasitophorous vacuolar protein 1)
- PV2: PF3D7_1226900 (parasitophorous vacuolar protein 2)
- RESA: PF3D7_0102200 (ring-infected erythrocyte surface antigen)
- REX1: PF3D7_0935900 (ring-exported protein 1)
- SBP1: PF3D7_0501300 (skeleton-binding protein 1)
- SEC61: PF3D7_1346100 (protein transport protein SEC61 subunit alpha)
- SEC62: PF3D7_1438100 (secretory complex protein 62)
- SEC63: PF3D7_1318800 (translocation protein SEC63)
- thioredoxin-like associated protein 2, putative TLAP2: PF3D7_1034300 (thioredoxin-like associated protein 2, putative)
- TRX2: PF3D7_1345100 (thioredoxin 2)

Pathway name: Translocon of exported proteins (PTEX)

Category: Physiology > Protein Export
